Pathway figure: Model depicting the molecular mechanism of ATRA resistance in lung cancer
Paper: Activation of Akt pathway by transcription-independent mechanisms of retinoic acid promotes survival and invasion in lung cancer cells. Alejandro García-Regalado, et al. Mol Cancer. 2013;12:44-44. PMC3665688, F8
Automatic matches of the figure's words to Homo sapiens gene names (unchecked): PIK3CB, PIK3R4, PIK3CA, TP53, PIK3R5, RAC1, PIK3CD, PIK3R6, AKT2, AKT1, RHOG, RARA, RAC3, AKT3, PIK3CG, PIK3R3, RAC2

Caption: Model depicting the molecular mechanism of ATRA resistance in lung cancer. ATRA promotes RARα recruitment to the membrane, where it activates the PI3k-Akt pathway (1–2). Akt activation promotes cellular survival and cellular invasion (3). Akt represses RARβ2 and p53 expression (4). PI3k-Akt inhibition restores sensitivity to ATRA treatment and blocks survival and invasion (5).
